Pathway: NAD(+) biosynthesis
Organism: Malacoplasma penetrans (strain HF-2) (Mycoplasma penetrans)

Class: Cofactor biosynthesis

Sub-pathway: NAD(+) from deamido-NAD(+) (ammonia route)
Step 1 of 1: NH(3)-dependent NAD(+) synthetase, gene nadE (MYPE1940), UniProt Q8EWK9, EC 6.3.1.5
  deamido-NAD(+) + NH4(+) + ATP = AMP + diphosphate + NAD(+) + H(+) [RHEA:21188]
  Function: Catalyzes the ATP-dependent amidation of deamido-NAD to form NAD. Uses ammonia as a nitrogen source.
  Evidence for the pathway: by sequence model
